Reaction: malonyl-CoA + glycitin + H(+) = malonylglycitin + CoA
Mass and charge balanced.

The same reaction in each source database:
- KEGG: Glycitin + Malonyl-CoA <=> Malonylglycitin + CoA
- ModelSEED: Malonyl-CoA + Glycitin = CoA + Malonylglycitin

Names: malonyl-CoA:isoflavone-7-O-beta-D-glucoside 6''-O-malonyltransferase; R07719; malonyl-CoA:isoflavone-7-O-beta-D-glucoside 6"-O-malonyltransferase; isoflavone-7-O-beta-glucoside 6''-O-malonyltransferase
EC numbers: 2.3.1.115 (isoflavone-7-O-beta-glucoside 6''-O-malonyltransferase)
Source identifiers: KEGG R07719, ModelSEED rxn07533
MetaNetX MNXR111312
